pyridoxine 5'-phosphate(2-) (Homo sapiens): relations recorded in Recon X
These relations were computed from reaction records, so a cited paper may support only one of the underlying steps.

pyridoxine 5'-phosphate(2-) is produced from hydrogen peroxide [PMID 6380540, 15182361]; pyridoxal 5'-phosphate(2-) [PMID 6380540, 15182361]; pyridoxine.
pyridoxine 5'-phosphate(2-) is used to produce L-alanine [PMID 1483038]; hydrogen peroxide [PMID 6380540, 15182361]; pyridoxal 5'-phosphate(2-) [PMID 1483038, 6380540, 15182361]; pyridoxine [PMID 6380540, 14522954]; selenide [PMID 1483038].
pyridoxine 5'-phosphate(2-) reacts with selenocysteine [PMID 1483038].